Caption: Long-term memory formation is linked to circadian time and the suprachiasmatic nucleus. Activity oscillations within the MAPK pathway are dependent on the SCN, ultimately linking them to external zeitgebers such as light. Oscillations of the MAPK pathway depend on the rhythmic activation of Ras activity as well as that of the calcium-stimulated adenylyl cyclases and ultimately control downstream signaling events including de novo transcription and translation. Rhythmicity within this cascade controls not only the efficiency with which memories are formed but also their persistence once forged.
Paper: Circadian Oscillations within the Hippocampus Support Memory Formation and Persistence. Kristin L. Eckel-Mahan. Front Mol Neurosci. 2012;5:46. PMC3328119, FIGURE 1
Pathway figure: Long-term memory formation is linked to circadian time and the suprachiasmatic nucleus
